Germanium
Homo sapiens, Comparative Toxicogenomics Database, MeSH D005857

Effects on cell and tissue processes:
- Germanium analog results in decreased cell migration, in Mammary Glands, Human, Cell Line, Tumor (PMID 28709983)
